Protein complexes predicted from mass spectrometry experiments, hu.MAP 3.0, confidence level 1 of 6 (1 is the highest)
Organism: Homo sapiens
Each line gives the genes, then the name.

DAPK2, EXO1 -> Complex 04760.1
GNB1L, MYNN -> Complex 04761.1
RNF13, AREG, HPSE2 -> Complex 04762.1
YTHDF3, ZNF598, ZC3H7A -> Complex 04763.1
PTH1R, ATP6V1H -> Complex 04764.1
HCN2, HCN4 -> Complex 04765.1
PPIB, NID2 -> Complex 04766.1
NAPEPLD, CLEC4M, CD209 -> Complex 04767.1
RRP9, CCDC137 -> Complex 04768.1
KHDRBS1, DDX17 -> Complex 04769.1
TNK1, FAM120A -> Complex 04770.1
XDH, MTRFR, HEMK1 -> Complex 04771.1
APOA1, FGB -> Complex 04772.1
DDX6, PNRC1, PRAG1, DCP1B, EDC3, DCP1A -> Complex 04773.1
DNAJC10, LTBP3, FBLN5 -> Complex 04774.1
ROMO1, DEPDC1, VSIG1 -> Complex 04775.1
LAT, ZDHHC20, ZDHHC3 -> Complex 04776.1
ZNF566, ZNF514 -> Complex 04777.1
CLEC4C, BRF1, REV1, RCE1 -> Complex 04778.1
OCM2, ZNF365 -> Complex 04779.1
SRSF10, TRA2B -> Complex 04780.1
B3GALNT1, FAM3C -> Complex 04781.1
TSPAN5, SNX25, TMEM248 -> Complex 04782.1
APEX1, AARS1, YARS1, TRIM5 -> Complex 04783.1
UXS1, TSKU, COA3 -> Complex 04784.1
TCL1A, DNMT3B, PCDHA4, PCDHA1, DNMT3A -> Complex 04785.1
PDGFRA, BCAM, ST8SIA6, SEMA3F, PACS1, CHST3, NDNF, ADAMTS15, ADAMTS19 -> Complex 04786.1
EGR3, IL18 -> Complex 04787.1
C6orf118, NEK10 -> Complex 04788.1
SAXO5, ANKFY1 -> Complex 04789.1
TMEM160, KCNMB2 -> Complex 04790.1
FAM107A, LMO3 -> Complex 04791.1
MVB12B, VPS28 -> Complex 04792.1
SCG2, PCSK7 -> Complex 04793.1
C6orf120, ADAM2 -> Complex 04794.1
ZNF260, PXDN, NELL1 -> Complex 04795.1
PENK, TPT1, NHSL2, LACC1 -> Complex 04796.1
ADCY7, ZDHHC12 -> Complex 04797.1
TAF4, TAF1, TAF6, TAF10, TAF5, TAF13, TAF11, TAF7, TAF12, TAF9, TAF2, TAF4B, SPATA25, TAF9B -> Complex 04798.1
SNX3, TMTC4, SNX12 -> Complex 04799.1
